Mechanism hypothesis diagram of this research
Exercise Improves Sarcopenic Obesity Through Inhibition of Ferroptosis and Activation of the AMPK/ACC Pathway. Qin Ru, et al. Int J Mol Sci. 2026 Feb;27(3). PMC12897762, F9

The mechanism hypothesis diagram of this research. High-fat diet (HFD) can inhibit the phosphorylation activation of the AMPK/ACC pathway, suppress the antioxidant capacity of cells, promote the synthesis of fatty acids and lipid peroxidation, thereby inducing ferroptosis of muscle cells and causing sarcopenic obesity in mice. Exercise intervention, including resistance exercise and aerobic exercise, can activate the AMPK/ACC pathway, enhance the antioxidant capacity of cells, inhibit the synthesis of fatty acids and lipid peroxidation, thereby suppressing ferroptosis of muscle cells and significantly improving sarcopenic obesity in mice

Text mining of the figure suggests these Homo sapiens genes: TF, SLC39A14, SLC1A5, NCOA4, STEAP3, ACSL4, LPCAT3, GPX4, MICE
Text mining of the figure suggests these Mus musculus genes: Slc39a14, Slc1a5, Acc, Ncoa4, Steap3, Acsl4, Lpcat3, Gpx4
